Nrx-1
Organism: Drosophila melanogaster
Protein name: Neurexin 1

Receptors in cell-cell communication lists:
Nlg1: listed by FlyPhoneDB2; other; high rank; annotation
Nlg2: listed by FlyPhoneDB2; other; high rank; annotation